MNXR173391: 3-D-Glucuronosyl-N2,6-disulfo-beta-D-glucosamine glucuronohydrolase

Reaction: N,6-O-Disulfo-D-glucosamine (MNXM162690) + beta-D-glucuronate (MNXM728682) = 2 H(+) (MNXM1) + 3-D-glucuronosyl-N(2),6-disulfo-beta-D-glucosamine (MNXM3837) + H2O (WATER)
Mass and charge balanced.
EC numbers: 3.2.1.56 (glucuronosyl-disulfoglucosamine glucuronidase)

The same reaction in each source database:
- ModelSEED rxn15475 (3-D-Glucuronosyl-N2,6-disulfo-beta-D-glucosamine glucuronohydrolase; R04512): H2O + 3-D-Glucuronosyl-N2,6-disulfo-beta-D-glucosamine = N2,6-Disulfo-D-glucosamine + beta-D-Glucuronic acid
